rosaritide biosynthetic gene cluster from Micromonospora rosaria NRRL 3718 (MIBiG BGC0003324)

Organism: Micromonospora rosaria NRRL 3718 (NCBI taxon 47874)
Biosynthetic class: ribosomal, RiPP (RiPP type Graspetide; AWW66_30255 is a peptidase-containing ABC transporter. Inferrred by homology; not experimentally characterized. The characterized core peptide lacks the first three residues.; peptidases AWW66_30255; precursor peptide MirA, core LPRNGAGSSKTIDDIPGGGRPDTDSDF; other crosslink between residues 8 and 22 (Macrolactone); other crosslink between residues 9 and 26 (Macrolactone); other crosslink between residues 11 and 24 (Macrolactone))
Locus: LRQV01000204.1, positions 1195-5654. Evidence linking the locus to the compound: Heterologous expression [doi:10.1021/acschembio.5c00957]; In vitro expression [doi:10.1021/acschembio.5c00957]
Annotation: completeness complete, quality questionable.

Compounds
rosaritide: C114H175N35O41, 2690.2685 Da; SMILES O=C(NCC(N[C@H](C(NCC(N[C@@H](COC(C[C@H]1C(NC([C@@H](C)O)C(N2)=O)=O)=O)C(N[C@@H](COC(C[C@H]3C(N[C@H](C(O)=O)CC4=CC=CC=C4)=O)=O)C(N[C@@H](CCCCN)C(NC([C@@H](C)OC(C[C@H]2C(N[C@@H](CO)C(N3)=O)=O)=O)C(NC([C@H](CC)C)C(N[C@H](C(N[C@H](C(NC([C@H](CC)C)C(N5CCC[C@H]5C(NCC(NCC(NCC(N[C@@H](CCCNC(N)=N)C(N6CCC[C@H]6C(N1)=O)=O)=O)=O)=O)=O)=O)=O)CC(O)=O)=O)CC(O)=O)=O)=O)=O)=O)=O)=O)=O)C)=O)[C@H](CC(N)=O)NC([C@H](CCCNC(N)=N)NC([C@@H]7CCCN7C([C@H](CC(C)C)N)=O)=O)=O; bioactivity: Antibiotic (antibacterial) (tested, not observed); structure evidence: NMR [doi:10.1021/acschembio.5c00957]; MS/MS [doi:10.1021/acschembio.5c00957]; Other (Full peptide derived from precursor peptide) [doi:10.1021/acschembio.5c00957]

Annotated genes
MirA: MirA precursor peptide
MirB (AWW66_30245): Graspetide synthetase
MirC (AWW66_30250): partner protein of unknown function

References: doi:10.1021/acschembio.5c00957